MNXR206370: reaction in the MetaNetX namespace

Reaction: phosphatidylinositol 4,5-bisphosphate (MNXM1560694) + ADP (MNXM40333) = 1-phosphatidyl-1D-myo-inositol 4-phosphate(3-) (MNXM1564052) + ATP (MNXM3)
Not balanced or not checked.

The same reaction in each source database:
- VMH PI4P5K: ATP + 1-phosphatidyl-1D-myo-inositol 4-phosphate(3-) => h + ADP + phosphatidylinositol 4,5-bisphosphate
- VMH PI4P5Kn: ATP + 1-phosphatidyl-1D-myo-inositol 4-phosphate(3-) => h + ADP + phosphatidylinositol 4,5-bisphosphate
- VMH PMIPPT: ATP + 1-phosphatidyl-1D-myo-inositol 4-phosphate(3-) => h + ADP + phosphatidylinositol 4,5-bisphosphate
